Churc1 (MGI:MGI:1923684)
GO-CAM causal activity model. Organism: Mus musculus.

Annotated activities:
- Churc1 has DNA binding [sequence orthology: PMID 14651851]
- Churc1 acts causally upstream of or within mesoderm development [sequence orthology: PMID 14651851]
- Churc1 acts causally upstream of or within positive regulation of transcription by RNA polymerase II [sequence orthology: PMID 14651851]
Other statements:
- Churc1 (located in nucleus) [sequence alignment: PMID 14651851]